# GIS1 regulon (part 2 of 2)

Organism: Saccharomyces cerevisiae S288c
Source: YEASTRACT+
Targets: 2572 genes: 145 with DNA binding evidence, 2494 with expression evidence, 67 with both
Sign: positive means that the factor raises the gene's expression

NCA3, UTP10, ILV3, VPS55, CYC1, DMO1, AAD10, FRE2, GPM1, MRP8, SHE2, MYO3, DGR2, RAD27, CWP1, HOT13, YNK1, UGP1, FPT1, PRY2, RQT4, PLN1, RHO4, YLL066C, FRE6,
YBT1, FRA1, PAU17, EMC6, AAT2, RAD5, PAU23, SIC1, YPS1, YLR124W, ZRT2, RKM5, RPL37A, COQ9, ENT2, CSC1, ACO1, YLR326W, FKS1, GAS2, TAL1, ROM2, REH1, CCW14, UTP21,
INA1, PGA3, PHO84, ATR1, CUE4, TUB1, TEM1, PLB1, STV1, FET3, ARG7, NAT4, NPL6, AIP1, SNO1, MYO5, LDO16, ADD37, MGL2, YMR262W, HER2, YMR315W, EGT2, RFA2, STB1,
KRI1, MCK1, PUS4, ERG24, GIS2, ZWF1, LAP3, SQS1, ADE12, YNL179C, YGP1, MSK1, HDA1, CSE2, SEC12, FPK1, FRE4, ZPS1, FRE7, GRE2, RPL25, ADH1, PHM7, ATG19, ARG1,
THI20, PRE6, DIS3, TOS7, ESC8, PLB3, TIR2, YOR013W, YOR024W, TCB1, RKI1, TRS33, RPB2, YRR1, SYC1, YOR203W, NPT1, SAS5, YOR218C, ODC2, ABP140, DSE3, YOR283W, YOR302W, CPA1,
NOP58, SPS4, RPA43, RAD17, FRE3, KEL3, MIY2, SVS1, PET20, RPL33A, FRK1, GIP3, ISU1, SSE1, SSU1, ALD6, SUR1, GLN1, ERV2, THP3, YMC1, YPR084W, MRPL51, ALE2, NAT3,
ASN1, YPR148C, YPR172W, CLN3, CDC19, TPD3, CYS3, ADE1, UIP3, YAR066W, RTG3, ECM21, BNA4, RPL32, ACH1, GPI18, PDX3, ATP3, FAT1, YBR053C, YRO2, TAT1, KHA1, SIP4, ARG3,
IML2, ARP4, SCP160, YPR204W, MNC1, AAP1, SNR69, RTM1, MAL23

Microarray analysis - TF Over-expression vs WT (indirect evidence; Zhang 2010, PMID 20022953). Strain CML376. Condition: Cells were grown to mid-exponential phase under doxycycline repression (A₆₀₀ ≈ 0.4), then washed and resuspended in medium with or without doxycycline for 6 h. Transcription factor tetO-GIS1 overexpression. Genes negatively regulated (112):
YAL064W-B, ATG42, SDH8, LSB5, SGF29, PPH22, YDL144C, YDL124W, PSA1, SIT4, GPD1, GCV1, MIX14, RSM10, PST1, IPT1, TPS2, TMS1, SEC26, PIB1, PPM1, CWC21, SNA2, IES6, AFG3,
GPP2, RNR1, YER134C, YER186C, FRS2, HXK2, CDC55, ARO5, YGL088W, SPT4, YGR117C, MEP1, NAT2, HUA1, UPA1, ARG4, PCL5, NAM8, MRPL6, YIL165C, NIT1, GUT2, CCT2, DOT5, PIR5,
SRX1, YKL083W, YKL031W, PEP3, SEC10, CWC24, YLR326W, CIS1, YLR365W, YLR402W, YLR428C, YML090W, SRC1, RAD52, AIM34, LAF1, MGL2, MET2, ZWF1, SWT21, MRPL22, TDA7, NOP13, NAF1, YNL120C,
EOS1, MKS1, SEC12, GPD2, MIM1, PLB3, CUE5, VHS3, CYT1, PTC5, RIO1, MCH5, SFG1, TYE7, PUT4, NDD1, ATG41, RBD2, AFT2, KES1, ISU1, CAR1, SSU1, BRO1, VPS28,
SKS1, THP3, NCE102, QCR2, SFT2, HOI1, COR1, COQ1, YBR013C, YRO2, YBR085C-A, SNR6

Microarray analysis - TF Over-expression vs WT (indirect evidence; Zhang 2010, PMID 20022953). Strain CML376. Condition: Cells were grown to mid-exponential phase under doxycycline repression (A₆₀₀ ≈ 0.4), then washed and resuspended in medium with or without doxycycline for 3 h. Transcription factor tetO-GIS1 overexpression. Genes negatively regulated (64):
TIM12, TBS1, AMN1, YBR197C, SDS24, POP4, LRE1, IWR1, VAM6, SNQ2, MTH1, NSE3, HXT7, HXT6, MRP1, UBA2, GLC3, YAT2, PHM8, GRX4, AGX1, YFH7, GSY1, QCR6, BNA6,
PDE1, CDC55, SUT1, GSC2, RAD2, HXT4, YKR075C, RSC58, SEC59, TRM732, DSS1, YNL134C, SIW14, ARC35, NOP12, COQ10, TOP1, CKA2, CMR2, YOR097C, RPT4, RPN8, YPK9, GNT1, SNX3,
PCL8, COX11, EEB1, RLM1, VPS28, ALD6, MRI1, ASN1, JIP5, RTG3, MRX18, CNM1, YBR085C-A, SNR35

Microarray analysis - TF Over-expression vs WT (indirect evidence; Zhang 2010, PMID 20022953). Strain CML376. Condition: Cells were grown to mid-exponential phase under doxycycline repression (A₆₀₀ ≈ 0.4), then washed and resuspended in medium with or without doxycycline for 6 h. Transcription factor tetO-GIS1 overexpression. Genes positively regulated (305):
PHO3, PHO5, YBR116C, TKL2, MUD1, CKS1, SLI15, PCH2, OM14, SWC5, PRP5, VVS1, TRS20, MTC4, APE3, MAL33, PAU24, MRC1, BUD3, ADY2, POL4, CTO1, CWH43, HSP30, YCR043C,
BUD23, ERS1, PAU3, HBT1, FMP45, YDL218W, PRR2, YDL211C, YCX1, RTN2, VMA1, YDL158C, LDB17, YFH1, PMT5, NDE2, THI3, GPR1, GPM2, APC11, NTH1, CPP3, HEM13, RPC11, FMP16,
TVP23, RRP1, GIS1, UBC1, PLP1, REF2, COX20, PRP28, DON1, PMP3, ASP1, PEX3, GPI8, HXT7, HXT6, IAT4, DIT1, PDR15, TRS120, ARO80, THI74, TSA2, TRS31, YDR526C, HSP31,
STL1, HPA3, PRB1, SDD1, SPF1, NOP16, NUG1, NTF2, TIR1, HEM14, ZRG8, SPO73, PIC2, RGI1, SER3, RAD51, SHC1, SSA4, AVT6, SCS2, BEM2, MYG1, RAD4, GCG1, YER188W,
AAD16, PAU5, HSP12, CDC4, GSY1, PES4, OSW7, BNA6, KGD4, PAU11, COX4, RCK1, ARI1, LYS5, RRT6, GPG1, LCL3, AFT1, KAP122, PMC1, UGA1, THG1, NQM1, VHT1, GID10,
PDC6, CTT1, DBF2, DRN1, TEL2, GTF1, VSB1, UTP8, FHN1, GPC1, RTS3, GTR2, TRS65, TYS1, XKS1, PHO81, SPG1, LSC2, RIE1, GND2, IMA1, MAL11, COS6, ARN2, PAU13,
ARN1, ECM29, OCA5, DUR3, YHL008C, TCD1, DAP2, RRM3, YHR033W, NCP1, YHR054C, RPP1, SSF1, MSR1, HXT5, SBE22, TRR2, ECM14, YHR138C, SPS100, CHS7, REC104, KEL1, IKI1, CRG1,
YHR210C, SUC2, SMU2, FLX1, RRT14, SEC24, PFK26, SGA1, FMC1, RNR3, EFM4, SNP1, YIL055C, CBR1, BCY1, ATG45, BET1, DSN1, PAU15, PAU1, HXT16, MBR1, PCK1, YLL066C, PAU18,
YLL056C, YLR012C, PAU23, ATG26, RED1, PUT7, EST2, GAS2, DIC1, FBP1, ATG17, ECM7, YML083C, HUG1, CAT2, HXT2, ISF1, YMR099C, SPG4, SHH3, ALD3, DDR48, YMR173W-A, YMR196W, GAD1,
ADH2, SNO4, ERR3, PAU19, SNZ2, GOR1, SLA2, YNL208W, YGP1, MLS1, YNL108C, IDP3, SMM1, CPR8, ALG12, FRE4, YNR071C, MAN2, PAU6, YNR077C, ZPS1, PSF3, ALR1, YOL075C, THI20,
DDR2, SMC5, YOL029C, TIR4, YOR019W, CIN5, YOR041C, GCY1, RPB2, DED1, RIM20, MPD1, YOR292C, MUM3, PDR10, VMA4, YOR389W, GYP5, YPL245W, USV1, GRE1, GUP2, RTT10, NIP100, KAP120,
ELP3, PDR12, ISM1, YPL039W, PMA2, TRM44, LSP1, ICL2, DSS4, GRS2, RGC1, YPR127W, CUR1, GDB1, FLO1, SRO77, BNA4, TEL1, CDC27, SSA3, PRX1, MCM2, ALK2, CNM1, HSP26,
SNR45, SNR50, SNR63, SNR71, SNR9

Microarray analysis - TF Over-expression vs WT (indirect evidence; Zhang 2010, PMID 20022953). Strain CML376. Condition: Cells were grown to mid-exponential phase under doxycycline repression (A₆₀₀ ≈ 0.4), then washed and resuspended in medium with or without doxycycline for 3 h. Transcription factor tetO-GIS1 overexpression. Genes positively regulated (52):
SLI15, YBR209W, VVS1, TSC10, RIF1, POL4, YDL218W, UGA4, RTN2, PCL2, CPP3, SWI5, RPA14, TSA2, EUG1, SPS1, YEL074W, SIT1, GTA1, TIR1, RNR1, YER076C, RAD51, SHC1, FTR1,
KIP3, EMP24, GEP7, PDC6, ADE3, FSH1, FUR1, REC104, YJL182C, BFA1, DAN1, SHH3, YMR155W, RPL20A, ADH2, SNO4, YNL174W, MLS1, MAN2, INP53, YOR170W, YPL245W, SSA3, TIP1, YBR071W,
SNR52, SCR1

RNA-seq analysis - WT vs TF Deletion (indirect evidence; PMID 38011998). Strain BY4741. Condition: Cultured in minimal medium (1.7 g/L YNB, 5 g/L ammonium sulfate, 20 g/L glucose, 80 mg/L histidine, 80 mg/L methionine, 80 mg/L uracil and 240 mg/L leucine) with 200 rpm orbital shaking at 30°C, pH 5.5, until the mid-exponential phase (OD600 = 0.6). Transcription factor gene deletion. Genes negatively regulated (702):
NHP6B, PHO5, AIM3, YSA1, TKL2, MRPL36, ATG42, MRPS9, ARA1, RIB7, SSE2, YPC1, YBR184W, KTR4, COS111, SDS24, PCS60, OM14, VVS1, MIC12, SDH8, SAF1, YBR284W, PBN1, LRE1,
KTA1, CIT2, SAT4, HSP30, SYP1, MATALPHA2, PER1, TVS1, CPR4, SOL2, ERS1, TRX3, KIN82, HMRA2, GIT1, YCR099C, EMA35, FMP45, YDL218W, NOP6, SHR3, RTN2, MRPL11, ASF2, PPH22,
YDL186W, UGX2, CRD1, SCM3, HNT1, HEM25, TMA17, KIN28, SRP14, MRK1, RXT3, YET3, STP4, ARP2, MPS1, RTK1, GPM2, OSH2, NTH1, YRB1, RCR2, MIX14, MRH1, TPS2, BMH2,
KIN1, KGD2, RPA14, YDR157W, HOM2, HMO1, UPS3, HST4, CAB5, CBS2, COQ4, HTB1, HTA1, COX20, VHS1, YDR248C, YDR262W, DON1, PMP3, MTH1, ZIP1, SUR2, TFB1, PIB1, TIM11,
PEX3, UBX5, HXT7, HXT6, COI1, IAT4, PPM1, RPS18A, TSA2, MRPL28, JIP4, PEX29, DIG2, SEC20, GRX2, EMI2, GRH1, QCR7, YEL073C, DSF1, HAT2, VMA8, CYC7, UTR4, RIP1,
UBC8, GLC3, MIT1, IRC22, AFG3, GPA2, YER034W, PHM8, HVG1, YER039C-A, PIC2, THO1, ICL1, RGI1, ICP55, YER079W, AIM11, PUP3, SHC1, UBP9, AVT6, COM2, YER134C, COX15, GRX4,
TMT1, PDA1, FMP10, YER187W, EMP47, WWM1, YPI1, RPN11, YFH7, CMK1, GSY1, IGD1, ROG3, QCR6, IRC6, MRX20, PRE4, HXK1, YPS5, YGL258W-A, HXK2, RMR1, PDE1, HAP2, YIP4,
DSD1, COX13, MND1, CUP2, RPL9A, HUL5, SOH1, MET13, VPS73, MNP1, RAD6, YGL039W, PNC1, PMC1, STF2, UGA1, VMA7, DPC29, MTL1, NQM1, RME1, FMP48, MCO32, ROM1, PDC6,
CTT1, YGR111W, SHY1, YGR127W, YGR130C, FHN1, PRE9, LSB1, TPO2, SKN1, NSR1, MRPS35, CBP4, PDX1, XKS1, PHB2, NAS6, MIC26, YGR237C, CPD1, SOL4, MGA1, RIE1, ENO1, GND2,
BGL2, BIO2, MAL12, COS8, ARN2, ECM34, MUP3, GOS1, ECM29, WSC4, SPO11, HSE1, RPL14B, QCR10, LEU5, NEM1, SOD2, YSC84, YSC83, VMA10, DOG2, GIC1, NOP10, PPE1, HXT4,
PAL2, APE4, ARO9, YHR138C, SPS100, CRP1, SPO12, MDM31, NVJ1, CSS1, COA1, PAN6, OM45, AYR1, RPI1, POR2, SDP1, HOS4, COX5B, PFK26, MOB1, SLM1, YIL102C, XBP1, SGA1,
FMC1, AVT7, AIM19, RCI37, RNR3, ARC15, YIL059C, YIL055C, PCL7, PIG2, PRM2, BCY1, NAS2, DSN1, GAT4, YIR016W, MET28, NRE1, HYR1, YPS6, YIR042C, MBB1, ATG36, TOH1, QCR8,
HAL5, TPK1, YJL163C, FMP33, IRC9, TPH3, CCT8, CYR1, PRE3, MHO1, TAH11, ANB1, APS2, PTK2, NTA1, ARP3, JSN1, SFC1, YJR096W, URA8, SOD1, ATP2, VPS70, RSF2, YJR154W,
AAD10, JEN1, CBT1, MIA40, FAT3, MRPL38, KKQ8, MRP49, YKL162C, NNR2, MCR1, SDH1, MRP8, RCI50, RMA1, SBA1, MBR1, YKL091C, CYT2, SRX1, MDH1, YNK1, YET1, MSN4, TMA19,
SFK1, AIM26, UGP1, GPX1, SKA1, CAP1, MEH1, FOX2, MIC60, PLN1, FMP46, GLG1, AIM29, PAU18, COF1, PRP19, POM33, SSK1, LOT6, GAT3, PML1, YLR030W, YLR031W, YLR046C, SPT8,
NYV1, APC9, ZRT2, GID11, STM1, YLR152C, SHH4, RPS31, RFX1, YLR177W, TFS1, ENT2, PNP1, TUB4, COA4, MSC3, VPS34, NDL1, YLR257W, GSY2, DCS1, YLR278C, YLR297W, YHC1, ACO1,
MRPL15, YLR326W, YLR345W, ADE13, STP3, FBP1, HMG2, NDI1, YML119W, COQ5, CUE4, TSL1, AIM33, TUB1, YML083C, ATP18, TCB3, CYB2, YML053C, SUR7, PRM6, CAT2, SRC1, GLO1, PLB1,
ADI1, MSS1, EIS1, MCM1, TVP18, ADH3, YMR090W, SNO1, SNZ1, YMR103C, YPK2, PGM2, SPG4, YMR114C, ASI1, GID8, GAT2, SIP5, TIF34, YIM1, YMR158C-A, ALD2, PAI3, YMR181C, RGM1,
ICY1, YMR196W, VTI1, PFK2, YMR206W, FSH2, GAD1, HOR7, MLO1, YMR253C, GFD1, TPS3, YMR262W, SAP30, YMR265C, TDA1, ADH2, GLC8, YMR315W, FET4, KRE1, MRPS18, BXI1, RPS19B, GOR1,
PDR17, GIS2, MRPL17, SUI1, ZWF1, ATG4, NNR1, YNL193W, RHO5, MDG1, YGP1, ASI2, CUZ1, MPF1, SRV2, TOM22, MLS1, DMA2, MIC27, RAS2, PHO23, YNL092W, SWS2, RPL16B, MTQ1,
BOP3, HHT2, HHF2, EFM6, PBI2, HEF3, YNL011C, CIT1, RPC34, ATG3, YNR014W, EGO4, RSM19, HOL1, BIO5, BIO4, BIO3, DSE4, MAN2, PAU6, HPF1, PTH4, ZEO1, INO4, PKH2,
ADH1, ATG19, DSC2, THP1, SDH5, MAM3, GPD2, AIM39, RRT8, LDS2, RPP2A, OPI10, MIM1, CMK2, YOL014W, TIR2, ROD1, HSP10, AHC1, HST3, CIN5, HMS1, WHI2, TOM6, STD1,
VHS3, MSA1, LPX1, TCB1, CRC1, GCY1, CAT5, YOR131C, MRPL23, PUP1, SME1, DCS2, HEM15, GAC1, GSP2, TUF1, AIM41, RCN2, DSC3, MCP1, WTM1, HRK1, YOR289W, YPK9, YOR292C,
COT1, FAA1, PYK2, SNX3, RPS12, ATF1, FIT2, FIT3, HSP33, HSP32, CUB1, GAL4, YPL247C, VMA11, USV1, TPK2, OXR1, UIP4, PEP4, RAD53, POC4, COX11, RNY1, MEI5, MRP51,
ATG21, MGR2, YDC1, ATP4, GRX5, LGE1, LEE1, CAM1, EGD1, IRC15, HST2, CIP1, LSP1, ULA1, CIT3, CMR3, YOP1, CSR2, VMA13, MSF1, NHP6A, YPR053C, JID1, YPR063C, PIN3,
TPO3, TDA6, GPH1, GDB1, QCR2, SNR81, GDH3, BDH1, PEX22, ACS1, CYC3, FUN19, FRT2, SAW1, UIP3, PAU9, SCS22, HOI1, ATG8, AST1, PRX1, SHP1, MOH1, EDE1, COR1,
ECM13, PRE7, HEK2, YBL029C-A, YBL029W, ACH1, HTA2, HTB2, UGA2, HHF1, HHT1, GAL7, SCO2, ETR1, RFS1, YRO2, MRX18, AKL1, YBR062C, TIP1, HSP26, YBR085C-A, IST2, PRY3, MPM1,
COA3, PEP8, IRC8, UBX6, MHP1, EGO2, YCR108C, YDR170W-A, CSH1, IMP21, YGR109W-B, YIL082W-A, DPI8, YMR105W-A, MCO10, COA2, YBL005W-A, SNR64, SUS1, YMR046C, YPR159C-A, YNCE0021C, YNCI0002W, RNA170, MEO1,
MIN7, CMI8

RNA-seq analysis - WT vs TF Deletion (indirect evidence; PMID 38011998). Strain BY4741. Condition: Cultured in minimal medium (1.7 g/L YNB, 5 g/L ammonium sulfate, 20 g/L glucose, 80 mg/L histidine, 80 mg/L methionine, 80 mg/L uracil and 240 mg/L leucine) with 200 rpm orbital shaking at 30°C, pH 5.5, until the mid-exponential phase (OD600 = 0.6). Transcription factor gene deletion. Genes positively regulated (732):
EXO84, YMC2, LYS2, MAK5, TYR1, SMP1, FTH1, PBP2, AAG1, GPX2, ENP1, YBR259W, REI1, RIF1, CTP1, PCA1, MRC1, SPB1, APA1, HIS4, FRM2, AGP1, SGF29, POL4, CTO1,
TAF2, THR4, PWP2, RSA4, PAT1, RDS1, LRG1, YPD1, GYP7, MRX19, PAR32, NRP1, MSH5, CYK3, NUP84, POL3, PMT5, VAM6, AHK1, BDF2, SYO1, USO1, PRP11, SIR2, PRM7,
BSC1, DBP10, SOK1, SNQ2, RAD61, FAL1, NSI1, LYS14, VMS1, MAK21, IPT1, PDC2, STN1, RLI1, DNF2, GIS1, MSH6, GRX3, ARX1, YDR102C, FOB1, TMA64, TRM1, INO2, YCF1,
HPR1, TRM82, NVJ3, SCC2, ATC1, CCT6, SLY1, YDR209C, UPC2, ADR1, RAD9, SPR28, LYS4, PRP42, PRP28, PEX5, BTT1, DIN7, AKR1, CCC2, GCN2, SRP101, BFR2, GPI11, RSC3,
CPR5, PMT7, GIC2, SSF2, IPK1, YFT2, UTP4, YCG1, YDR344C, SBE2, TRP4, CTS2, UBA2, UTP5, URH1, PDR15, TRS120, ERD1, SYF1, BNA7, DOT1, UTP6, VPS52, IZH1, VPS3,
PUF6, GIN4, SPS2, AGE1, FIT1, STL1, HPA3, SIT1, CAN1, POL5, MAK10, GLY1, ANP1, HYP2, SPF1, GEA2, YEA6, MNN1, FIR1, HOM3, HIS1, FCY2, FCY22, VHR2, ALD5,
PTP3, MRX1, UTP7, TSC11, NUP157, SWI4, SHO1, NSA2, PMD1, UBP5, FTR1, UBP3, BEM2, CHD1, BCK2, RAD24, TOG1, PUG1, YFL064C, MIL1, BST1, AUA1, VTC2, DEG1, SMC2,
IRC5, KEG1, MNT2, ADH4, ZRT1, FZF1, MTO1, SDT1, MIG2, SIP2, SPT16, ARO8, TPN1, MPT5, ROK1, HUR1, NUT1, TIP20, ROG1, FLC3, PRP43, LSG1, PAN2, LIF1, MAD1,
HNM1, AFT1, PYC1, ALK1, CKB1, CUL3, MSB2, POP6, IMO32, GSC2, YGR035C, CAX4, BUD9, TFC4, MUP1, LST7, ERG25, UTP22, CLB1, MEP1, ASN2, VSB1, UTP8, ECL1, CCM1,
RSR1, CYS4, RTS3, GTR2, PEX35, BUB1, CRH1, HIP1, PMT6, ELP2, SLI1, CCH1, YHB1, PEX21, SLH1, TAF1, YOR1, UPA1, DUR3, STE20, GPA1, ERG11, ARG4, YHI9, SLT2,
BRL1, YHR054C, RSC30, SSF1, ERG7, IPI1, HXT1, SFB3, TRA1, MSH1, SKG6, DNA2, DBP8, OYE2, KOG1, UTP9, RIX1, SCH9, PHO12, MCM10, SLN1, CCT2, AXL2, MET18, PRM5,
HIS5, UTP25, AIR1, SER33, SEC6, YIL067C, SSM4, BAR1, INP51, SQT1, LYS1, IMA4, LAA1, ACO2, PHO90, FAR1, SSY5, URA2, TRK1, GCD14, NCA3, UTP10, GSH1, SAP185, PHS1,
RRN7, VTC4, NOP9, POL31, SUI2, CPR7, URB2, NUP85, KCH1, LIA1, HOC1, ECM27, CPA2, PXP2, JHD2, STR2, MNS1, NMD5, HIR3, HMS2, BAT2, YJR149W, YKL222C, STE6, LOS1,
MNN4, ASH1, LST4, ZRT3, TPO5, SNU114, TPK3, MCD4, RPC25, HSL1, DHR2, MUD2, LHS1, NUP120, ELM1, TTI1, URB1, UFD4, PRY2, ALY1, DBP7, SPO14, GAP1, UTH1, DYN1,
UTP30, KTR2, OAF3, DRE2, NUP133, HBS1, PRP16, SRP40, BAS1, YLL054C, YLL053C, AQY2, FRE6, GRC3, RIX7, TPO1, YEH1, SOF1, DRS1, ORC3, THI73, YEH2, YLR036C, PDC1, ERG3,
PET309, RGR1, RFU1, RAX2, SMC4, CSF1, CHA4, ICT1, ERG27, REA1, CLF1, YPS1, DIP2, PDC5, TIS11, NHA1, PEP3, ACS2, SEC10, SKG3, PWP1, FRE1, UTP13, TOP3, THI7,
NEJ1, NNT1, YLR287C, EXG1, CDC25, EST2, BUD6, MMS22, SGD1, DIC1, SEC61, SWC7, VAC14, UTP21, CTR3, YLR419W, ATG17, SPP382, TSR2, ERG13, PHO84, VAN1, BUL2, NUP188, UTP14,
RPM2, TDA9, DUS1, HUG1, SML1, RSE1, PRP39, RRN11, NDC1, TSA1, YOX1, TRM12, HXT2, BUD22, ERG5, SOK2, STB4, ERB1, FET3, SOV1, CTF18, ILV2, STO1, DNF3, RTP1,
CLN1, TRS130, ERG8, DFG5, RNT1, TRM732, RSN1, PPA2, DSS1, HSH155, SCW10, FKS3, NIP1, YMR321C, AAD14, EMW1, SKP2, TRF5, MON2, PCL1, CAF120, BOR1, POL2, RTC4, TEX1,
PDR16, POP1, MGS1, VID27, PSY2, CHS1, KAR1, SWT21, UBP10, TDA7, IBD2, RIA1, MEP2, AAH1, THO2, NAF1, NMA111, CYB5, LEU4, AVT4, TCB2, MKT1, TOM7, AQR1, GCD10,
NOP2, COG5, SFB2, SLM2, YIP3, IDH1, FAP1, HDA1, ARE2, SEC12, SSK2, NOG2, IMA2, ZPS1, NOP8, PFK27, TRM11, MCH4, MSH2, REX4, AVO1, ARG1, THI20, GAL11, NOP12,
SMC5, SIL1, TSR4, TOS7, RCL1, CSI2, TOP1, AUS1, ALG8, DIA2, TMA46, CMR2, OST2, RGS2, ORT1, SIA1, THI80, PDR5, SLP1, SWT1, MSB1, SPR1, ULS1, THI72, PEX27,
SLK19, BFR1, GEP3, NOC2, RET1, PTP2, SSP2, PUS7, DGA1, SEC63, RFM1, YOR296W, YOR302W, MCH5, SPS4, SFG1, GNT1, ALA1, TEA1, YOR338W, UBC11, YOR342C, CIN1, CIR2, VTS1,
PIP2, SAM3, SAM4, CLN2, HUT1, SRP68, NSL1, FLC1, YPL216W, AFT2, RTT10, PPQ1, NIP100, BEM4, TGS1, PRM4, NOP53, GIP3, NAN1, KAP120, PEX25, NOG1, YPL088W, SEC16, RPS9A,
ALD6, PDR12, NOP4, SRL4, TRM44, SUV3, ERG10, SKS1, RMI1, RAD1, VTC3, CTF19, RRP12, SUT2, RPA135, MCM4, TAH18, MRD1, YLH47, RRP9, MEP3, NOC4, ASN1, URN1, ORC4,
DPM1, SKI3, HPA2, OPT2, YPR196W, SGE1, YPR202W, SNR80, SNR83, FLC2, CLN3, RBG1, DRS2, MAK16, FUN26, FUN30, SRO77, TEL1, YBL081W, SSA3, AAR2, SKT5, YEL1, TOD6, FUI1,
APL3, MCM2, RFT1, HIR1, PDR3, GPI18, CHS3, CDS1, RKM3, CST26, QDR3, TAT1, TEC1, KHA1, GWT1, TRL1, ALY2, SMC3, JEM1, UTP18, NUP82, ZAP1, MTR4, NSP1, NUP192,
HCA4, NFT1, YCL019W, YDR034C-D, YDR210W-A, LYS20, YFL002W-A, YGR038C-B, TLC1, YHL009W-B, SNR11, YHR050W-A, YJL113W, LYS21, TAR1, YLR154C-H, RRT15, YLR410W-A, YNL277W-A, SNR13, YOR192C-A, YOR343W-B, YOR343W-A, YPL119C-A, YPL060C-A,
MNC1, SNR30, SNR33, SNR34, SNR37, SNR48, SNR49, SNR5, SNR51, SNR54, SNR56, SNR61, SNR62, SNR67, SNR77, YCL020W, YDR210W-B, YDR261W-A, YDR261W-B, YGR161W-A, YGR161W-B, YLR410W-B, YOR192C-B, YOR192C-C, YNCM0010W,
YNCK0010W, SRG1, YBL100W-B, RDN5-1, RDT1, RDN5-2, RDN5-3

Systematic name: YDR096W
Product: histone demethylase GIS1
